Curated chemical-gene interactions, Comparative Toxicogenomics Database
Organism: organism not stated

The compound results in decreased activity of protein:
- DDC (PMID 20542064)

Compound: 3-hydroxybenzylhydrazine (MeSH C004297)
